batimastat
Oryctolagus cuniculus, Comparative Toxicogenomics Database, MeSH C080985

Interactions in context:
- batimastat inhibits the reaction [Tyramine results in increased activity of SMPD3 protein] (PMID 17561096)
